Candidate Homo sapiens genes, from OCR of the figure and alias matching: CRY2, FBXL3, BMAL1, CLOCK, PER2, PER3, CRY1

Caption: Mammalian molecular clock and oscillation of mRNA and protein in peripheral tissues. The molecular clock is regulated by interacting transcription–translation feedback loops. As depicted in this figure, the expression of components of the molecular clock are determined by the balance of synthetic versus degradative processes. Specifically, the circadian cycle starts with the accumulation of the BMAL1 protein in the cytoplasm (CT15–CT3). As BMAL1 accumulates to sufficient levels in the cytoplasm, it forms heterodimers with CLOCK, which is constitutively present over the circadian cycle. Nondimerized BMAL1 is targeted by the kinase GSK3β, for phosphorylation and subsequent degradation. Upon dimerization, the CLOCK: BMAL1 heterodimer translocates to the nucleus where it binds to E-box sequences in the promoter region of the negative regulator genes (Per, Cry, RevErba) and induces their transcription. This leads to peaks in the mRNA levels of Per1, Per2, Per3, Cry1, Cry2, and RevErba between CT2 and CT17 followed by peaks in their protein levels 4–6 h later. In the cytoplasm, the negative regulators form multimeric complexes that translocate to the nucleus to inhibit the transcriptional activity of the CLOCK:BMAL1 heterodimer. The kinetics of this interaction depends on the availability of the negative regulators. Free CRY and PER are targeted by GSK3β and CK1ε respectively for phosphorylation and subsequent degradation via the proteasomal pathway. At around CT15–CT20, RORα binds to RORE elements in the promoter region of Bmal1 and induces Bmal1 transcription. This allows for the accumulation of Bmal1 mRNA with a peak at around CT21. Meanwhile, CK1ε phosphorylates all members of the PER/CRY complex as well as CLOCK and BMAL1. This hyperphosphorylated complex is shuttled to the proteasome for degradation between CT21 and CT24, freeing the E-box site for another round of CLOCK:BMAL1 binding. The delay imposed by transcription, translation, and posttranslational modifications is what defines the period of circadian rhythms (; ; ; ; ).
Paper: Circadian Rhythms, the Molecular Clock, and Skeletal Muscle. Mellani Lefta, et al. Curr Top Dev Biol. ;96:231-271. PMC4545213, Figure 9.4
Pathway figure: Mammalian molecular clock and oscillation of mRNA and protein in peripheral tissues
